A tailoring enzyme of natural product biosynthesis.

Organism: Streptomyces griseoflavus
Cluster: hormaomycin, hormaomycin A1, hormaomycin A2, hormaomycin A3 (MIBiG BGC0000374)
Cofactors: a-Ketoglutaric acid

Reaction 1: other. cyclopropanation (nitronorleucine - nitrocyclopropylalanine)
  N[C@@H](CCCC[N+](=O)[O-])C(=O)O => N[C@@H](C[C@@H]1C[C@H]1[N+](=O)[O-])C(=O)O (cyclopropanation (nitronorleucine - nitrocyclopropylalanine))
  reaction SMARTS: [#7:1]/[#6@:2](-[#6:10](-[#8:12])=[#8:11])-[#6:3]-[#6:4]-[#6:5]-[#6:6]-[#7;+:7](-[#8;-:9])=[#8:8]>>[#7:1]\[#6@@:2](-[#6:3]/[#6@@:4]1-[#6:5]-[#6@:6]-1\[#7;+:7](=[#8:8])-[#8;-:9])-[#6:10](=[#8:11])-[#8:12]
  evidence: Heterologous expression, In vitro assay; doi:10.1021/jacs.1c10201, doi:10.1002/anie.202113189

References: doi:10.1021/jacs.1c10201, doi:10.1002/anie.202113189

The enzyme is HrmJ, Alpha-ketoglutarate-dependent dioxygenase  (MITE MITE0000195; uniprot F8S6W1, genpept AEH41788.1).